Pathway figure: Proposed pathway of the antioxidative effects of AST through the mitochondrion-mediated signalling pathway of apoptosis
Paper: Astaxanthin inhibits apoptosis in alveolar epithelial cells type II in vivo and in vitro through the ROS-dependent mitochondrial signalling pathway. Xiaodong Song, et al. J Cell Mol Med. 2014 Nov;18(11):2198-2212. PMC4224554, F11
Candidate Homo sapiens genes, from OCR of the figure and alias matching: CASP1, CASP14, MMP8, CASP9, MMP17, MMP3, MMP7, MMP10, CASP10, CASP6, MMP2, CASP8, CASP7, CASP12, MMP9, MMP1, MMP14, MMP24, MMP23B, MMP12, CASP2, MMP15, MMP16, MMP21, MMP20, MMP28, SLC17A5, MMP11, BCL2, SOD3, CASP3, MMP13, CASP5, SOD2, MMP27, SOD1, MMP25, CASP4, MMP19

Caption: Proposed pathway of the antioxidative effects of AST through the mitochondrion-mediated signalling pathway of apoptosis. H2O2 or BLM induces ROS formation, which results in DNA damage and leads to apoptosis. AST decreases ROS formation and blocks H2O2- or BLM-induced apoptosis by inhibiting the translocation of Bad and Bax to the mitochondria and that of Bcl-2 and Bcl-XL to the cytosol. This phenomenon decreases the expression of Puma and increases the expression of MMP, subsequently inhibiting the release of pro-apoptosis molecules causing caspase activation, which leads to apoptosis.
